SynGO synapse annotation of Cpt1c
GO-CAM causal activity model. Organism: Mus musculus.
Rationale: CPT1C is a multipass membrane protein (uniprot Q8BGD5 or F1LN46, mouse and rat) expressed in pyramidal neurons (not astrocytes) of the hippocampus (Figure 1A). CPT1C is unique from the other two CPT1 isoforms due to its brain-specific expression and localization to the ER instead of the mitochondria. Distinct from the other two CPT1 isoforms (which localize to the outer mitochondrial membrane), the brain-specific CPT1C isoform localizes to the endoplasmic reticulum (ER) in cultured hippocampal neurons (Figure 1C-1D). Immunostaining of GFP-CPT1C in these cells shows CPT1C is present in the cell body and dendrites (both shaft and spines, Figure 1B). Several other studies in heterologous cells confirm the localization of CPT1C to the ER and not the mitochondria.. Experimental description: Immunostaining: Cultured hippocampal neurons, not explicitly stated but I assume based on reading the methods section that wt neurons used in figure 1 were derived from mice (no description of other animals used). WT and CPT1C knockout mice: CPT1C+/- cells were injected into C57BL/6J blastocyst. Chimeric mice displaying >50% coat color chimerism were bred with C57BL/6J females to generate F1 offspring. The sixth backcrossed generation was used in all of the experiments. Biochemical fractionation: adult mouse forebrain GFP-CPT1C plasmid information: From PMID - 18192268 "For pCPT1c-EGFP and pCPT1a-EGFP, rat CPT1c cDNA was obtained by reverse transcription-PCR performed with 2 μg of total rat brain RNA. The 2700-bp fragment amplified was cloned in pBluescript and sequenced. pEGFP-N3 vector (from Clontech, BD Biosciences) was used to clone the coding region of CPT1c or CPT1a, to create pCPT1c-EGFP and pCPT1a-EGFP, respectively. pCPT1c-EGFP and pCPT1a-EGFP plasmids encode CPT1c and CPT1a proteins fused to the N-terminal region of EGFP, respectively."
Gene products: Cpt1c

Annotated activities:
1. activity of Cpt1c [PMID 22539351]
   occurs in: endoplasmic reticulum membrane (part of postsynapse) [PMID 22539351]

2. activity of Cpt1c [PMID 22539351]
   occurs in: endoplasmic reticulum membrane (part of postsynapse (part of glutamatergic synapse (part of hippocampal formation))) [PMID 22539351]